Participants:
- (2E,8Z)-tetradecadienoyl-CoA [(2E,8Z)-tetradecadienoyl-CoA(4−)]: CHEBI:233831; formula C35H54N7O17P3S, charge -4; SMILES CCCCC/C=C\CCCC/C=C/C(=O)SCCNC(=O)CCNC(=O)[C@H](O)C(C)(C)COP(=O)([O-])OP(=O)([O-])OC[C@H]1O[C@@H](n2cnc3c(N)ncnc32)[C@H](O)[C@@H]1OP(=O)([O-])[O-]
- H2O [water]: CHEBI:15377; formula H2O, charge 0; SMILES O
- (3S)-hydroxy-(8Z)-tetradecenoyl-CoA [(3S,8Z)-3-hydroxytetradecenoyl-CoA(4−)]: CHEBI:233832; formula C35H56N7O18P3S, charge -4; SMILES CCCCC/C=C\CCCC[C@H](O)CC(=O)SCCNC(=O)CCNC(=O)[C@H](O)C(C)(C)COP(=O)([O-])OP(=O)([O-])OC[C@H]1O[C@@H](n2cnc3c(N)ncnc32)[C@H](O)[C@@H]1OP(=O)([O-])[O-]
Reaction SMILES (left to right): CCCCC/C=C\CCCC/C=C/C(=O)SCCNC(=O)CCNC(=O)[C@H](O)C(C)(C)COP(=O)([O-])OP(=O)([O-])OC[C@H]1O[C@@H](N2C=NC3=C2N=CN=C3N)[C@H](O)[C@@H]1OP(=O)([O-])[O-].[H]O[H]>>CCCCC/C=C\CCCC[C@H](O)CC(=O)SCCNC(=O)CCNC(=O)[C@H](O)C(C)(C)COP(=O)([O-])OP(=O)([O-])OC[C@H]1O[C@@H](N2C=NC3=C2N=CN=C3N)[C@H](O)[C@@H]1OP(=O)([O-])[O-]
Status: preliminary, chemically balanced.

Enzymes curated in Swiss-Prot (4 proteins, 4 organisms):
- Homo sapiens (Human): HADHA, Trifunctional enzyme subunit alpha, mitochondrial (P40939; physiological direction left-to-right; curator inference; PMID:1550553, PMID:38372965, PMID:8135828, PMID:8163672)
- Mus musculus (Mouse): Hadha, Trifunctional enzyme subunit alpha, mitochondrial (Q8BMS1; physiological direction left-to-right; by similarity)
- Rattus norvegicus (Rat): Hadha, Trifunctional enzyme subunit alpha, mitochondrial (Q64428; physiological direction left-to-right; by similarity)
- Sus scrofa (Pig): HADHA, Trifunctional enzyme subunit alpha, mitochondrial (Q29554; physiological direction left-to-right; by similarity)

Literature: PMID:26474213

These participants make up RHEA:84403: (2E,8Z)-tetradecadienoyl-CoA + H2O = (3S)-hydroxy-(8Z)-tetradecenoyl-CoA
Gene Ontology function: GO:0018812 3-hydroxyacyl-CoA dehydratase activity
Comment: Inferred from experimental evidence in parent RHEA:78915.
Specific form of: a long-chain (3S)-3-hydroxy fatty acyl-CoA = a long-chain (2E)-enoyl-CoA + H2O (RHEA:78915)
